A KEGG ortholog group

The ortholog described above: Ruegeria phage superfamily II DNA/RNA helicase
KEGG ortholog K26866
